Organism: Escherichia coli O157:H7

Sub-pathway: FAD from FMN
Step 1 of 1: Bifunctional riboflavin kinase/FMN adenylyltransferase, gene ribF (Z0029), UniProt P0AG42, EC 2.7.1.26, 2.7.7.2
  riboflavin + ATP = FMN + ADP + H(+) [RHEA:14357]
  FMN + ATP + H(+) = FAD + diphosphate [RHEA:17237]
  Function: Catalyzes the phosphorylation of riboflavin to FMN followed by the adenylation of FMN to FAD.
  Evidence for the pathway: by similarity

Pathway: FAD biosynthesis (cofactor biosynthesis) in Escherichia coli O157:H7.
